TRIML1
Organism: Homo sapiens
Identifier: Q8N9V2
Protein name: Probable E3 ubiquitin-protein ligase TRIML1

Regulation collected from pathway and interaction resources:
1. BIRC6+RPS27A complex activates TRIML1 [SIGNOR; PMID 34199813]
2. BIRC6+UBA52 complex activates TRIML1 [SIGNOR; PMID 34199813]
3. BIRC6+UBB complex activates TRIML1 [SIGNOR; PMID 34199813]
4. BIRC6+UBC complex activates TRIML1 [SIGNOR; PMID 34199813]
5. RPS27A+UBE2A complex activates TRIML1 [SIGNOR; PMID 34199813]
6. RPS27A+UBE2B complex activates TRIML1 [SIGNOR; PMID 34199813]
7. RPS27A+UBE2C complex activates TRIML1 [SIGNOR; PMID 34199813]
8. RPS27A+UBE2D1 complex activates TRIML1 [SIGNOR; PMID 34199813]
9. RPS27A+UBE2D2 complex activates TRIML1 [SIGNOR; PMID 34199813]
10. RPS27A+UBE2D3 complex activates TRIML1 [SIGNOR; PMID 34199813]
11. RPS27A+UBE2D4 complex activates TRIML1 [SIGNOR; PMID 34199813]
12. RPS27A+UBE2E1 complex activates TRIML1 [SIGNOR; PMID 34199813]
13. RPS27A+UBE2E2 complex activates TRIML1 [SIGNOR; PMID 34199813]
14. RPS27A+UBE2E3 complex activates TRIML1 [SIGNOR; PMID 34199813]
15. RPS27A+UBE2G1 complex activates TRIML1 [SIGNOR; PMID 34199813]
16. RPS27A+UBE2G2 complex activates TRIML1 [SIGNOR; PMID 34199813]
17. RPS27A+UBE2H complex activates TRIML1 [SIGNOR; PMID 34199813]
18. RPS27A+UBE2I complex activates TRIML1 [SIGNOR; PMID 34199813]
19. RPS27A+UBE2J1 complex activates TRIML1 [SIGNOR; PMID 34199813]
20. RPS27A+UBE2J2 complex activates TRIML1 [SIGNOR; PMID 34199813]
21. RPS27A+UBE2K complex activates TRIML1 [SIGNOR; PMID 34199813]
22. RPS27A+UBE2L3 complex activates TRIML1 [SIGNOR; PMID 34199813]
23. RPS27A+UBE2L5 complex activates TRIML1 [SIGNOR; PMID 34199813]
24. RPS27A+UBE2L6 complex activates TRIML1 [SIGNOR; PMID 34199813]
25. RPS27A+UBE2M complex activates TRIML1 [SIGNOR; PMID 34199813]
26. RPS27A+UBE2N complex activates TRIML1 [SIGNOR; PMID 34199813]
27. RPS27A+UBE2NL complex activates TRIML1 [SIGNOR; PMID 34199813]
28. RPS27A+UBE2Q1 complex activates TRIML1 [SIGNOR; PMID 34199813]
29. RPS27A+UBE2Q2 complex activates TRIML1 [SIGNOR; PMID 34199813]
30. RPS27A+UBE2R2 complex activates TRIML1 [SIGNOR; PMID 34199813]
31. RPS27A+UBE2S complex activates TRIML1 [SIGNOR; PMID 34199813]
32. RPS27A+UBE2T complex activates TRIML1 [SIGNOR; PMID 34199813]
33. RPS27A+UBE2U complex activates TRIML1 [SIGNOR; PMID 34199813]
34. RPS27A+UBE2V1 complex activates TRIML1 [SIGNOR; PMID 34199813]
35. RPS27A+UBE2V2 complex activates TRIML1 [SIGNOR; PMID 34199813]
36. RPS27A+UBE2W complex activates TRIML1 [SIGNOR; PMID 34199813]
37. RPS27A+UBE2Z complex activates TRIML1 [SIGNOR; PMID 34199813]
38. UBA52+UBE2A complex activates TRIML1 [SIGNOR; PMID 34199813]
39. UBA52+UBE2B complex activates TRIML1 [SIGNOR; PMID 34199813]
40. UBA52+UBE2C complex activates TRIML1 [SIGNOR; PMID 34199813]
41. UBA52+UBE2D1 complex activates TRIML1 [SIGNOR; PMID 34199813]
42. UBA52+UBE2D2 complex activates TRIML1 [SIGNOR; PMID 34199813]
43. UBA52+UBE2D3 complex activates TRIML1 [SIGNOR; PMID 34199813]
44. UBA52+UBE2D4 complex activates TRIML1 [SIGNOR; PMID 34199813]
45. UBA52+UBE2E1 complex activates TRIML1 [SIGNOR; PMID 34199813]
46. UBA52+UBE2E2 complex activates TRIML1 [SIGNOR; PMID 34199813]
47. UBA52+UBE2E3 complex activates TRIML1 [SIGNOR; PMID 34199813]
48. UBA52+UBE2G1 complex activates TRIML1 [SIGNOR; PMID 34199813]
49. UBA52+UBE2G2 complex activates TRIML1 [SIGNOR; PMID 34199813]
50. UBA52+UBE2H complex activates TRIML1 [SIGNOR; PMID 34199813]
51. UBA52+UBE2I complex activates TRIML1 [SIGNOR; PMID 34199813]
52. UBA52+UBE2J1 complex activates TRIML1 [SIGNOR; PMID 34199813]
53. UBA52+UBE2J2 complex activates TRIML1 [SIGNOR; PMID 34199813]
54. UBA52+UBE2K complex activates TRIML1 [SIGNOR; PMID 34199813]
55. UBA52+UBE2L3 complex activates TRIML1 [SIGNOR; PMID 34199813]
56. UBA52+UBE2L5 complex activates TRIML1 [SIGNOR; PMID 34199813]
57. UBA52+UBE2L6 complex activates TRIML1 [SIGNOR; PMID 34199813]
58. UBA52+UBE2M complex activates TRIML1 [SIGNOR; PMID 34199813]
59. UBA52+UBE2N complex activates TRIML1 [SIGNOR; PMID 34199813]
60. UBA52+UBE2NL complex activates TRIML1 [SIGNOR; PMID 34199813]
61. UBA52+UBE2Q1 complex activates TRIML1 [SIGNOR; PMID 34199813]
62. UBA52+UBE2Q2 complex activates TRIML1 [SIGNOR; PMID 34199813]
63. UBA52+UBE2R2 complex activates TRIML1 [SIGNOR; PMID 34199813]
64. UBA52+UBE2S complex activates TRIML1 [SIGNOR; PMID 34199813]
65. UBA52+UBE2T complex activates TRIML1 [SIGNOR; PMID 34199813]
66. UBA52+UBE2U complex activates TRIML1 [SIGNOR; PMID 34199813]
67. UBA52+UBE2V1 complex activates TRIML1 [SIGNOR; PMID 34199813]
68. UBA52+UBE2V2 complex activates TRIML1 [SIGNOR; PMID 34199813]
69. UBA52+UBE2W complex activates TRIML1 [SIGNOR; PMID 34199813]
70. UBA52+UBE2Z complex activates TRIML1 [SIGNOR; PMID 34199813]
71. UBB+UBE2A complex activates TRIML1 [SIGNOR; PMID 34199813]
72. UBB+UBE2B complex activates TRIML1 [SIGNOR; PMID 34199813]
73. UBB+UBE2C complex activates TRIML1 [SIGNOR; PMID 34199813]
74. UBB+UBE2D1 complex activates TRIML1 [SIGNOR; PMID 34199813]
75. UBB+UBE2D2 complex activates TRIML1 [SIGNOR; PMID 34199813]
76. UBB+UBE2D3 complex activates TRIML1 [SIGNOR; PMID 34199813]
77. UBB+UBE2D4 complex activates TRIML1 [SIGNOR; PMID 34199813]
78. UBB+UBE2E1 complex activates TRIML1 [SIGNOR; PMID 34199813]
79. UBB+UBE2E2 complex activates TRIML1 [SIGNOR; PMID 34199813]
80. UBB+UBE2E3 complex activates TRIML1 [SIGNOR; PMID 34199813]
81. UBB+UBE2G1 complex activates TRIML1 [SIGNOR; PMID 34199813]
82. UBB+UBE2G2 complex activates TRIML1 [SIGNOR; PMID 34199813]
83. UBB+UBE2H complex activates TRIML1 [SIGNOR; PMID 34199813]
84. UBB+UBE2I complex activates TRIML1 [SIGNOR; PMID 34199813]
85. UBB+UBE2J1 complex activates TRIML1 [SIGNOR; PMID 34199813]
86. UBB+UBE2J2 complex activates TRIML1 [SIGNOR; PMID 34199813]
87. UBB+UBE2K complex activates TRIML1 [SIGNOR; PMID 34199813]
88. UBB+UBE2L3 complex activates TRIML1 [SIGNOR; PMID 34199813]
89. UBB+UBE2L5 complex activates TRIML1 [SIGNOR; PMID 34199813]
90. UBB+UBE2L6 complex activates TRIML1 [SIGNOR; PMID 34199813]
91. UBB+UBE2M complex activates TRIML1 [SIGNOR; PMID 34199813]
92. UBB+UBE2N complex activates TRIML1 [SIGNOR; PMID 34199813]
93. UBB+UBE2NL complex activates TRIML1 [SIGNOR; PMID 34199813]
94. UBB+UBE2Q1 complex activates TRIML1 [SIGNOR; PMID 34199813]
95. UBB+UBE2Q2 complex activates TRIML1 [SIGNOR; PMID 34199813]
96. UBB+UBE2R2 complex activates TRIML1 [SIGNOR; PMID 34199813]
97. UBB+UBE2S complex activates TRIML1 [SIGNOR; PMID 34199813]
98. UBB+UBE2T complex activates TRIML1 [SIGNOR; PMID 34199813]
99. UBB+UBE2U complex activates TRIML1 [SIGNOR; PMID 34199813]
100. UBB+UBE2V1 complex activates TRIML1 [SIGNOR; PMID 34199813]
101. UBB+UBE2V2 complex activates TRIML1 [SIGNOR; PMID 34199813]
102. UBB+UBE2W complex activates TRIML1 [SIGNOR; PMID 34199813]
103. UBB+UBE2Z complex activates TRIML1 [SIGNOR; PMID 34199813]
104. UBC+UBE2A complex activates TRIML1 [SIGNOR; PMID 34199813]
105. UBC+UBE2B complex activates TRIML1 [SIGNOR; PMID 34199813]
106. UBC+UBE2C complex activates TRIML1 [SIGNOR; PMID 34199813]
107. UBC+UBE2D1 complex activates TRIML1 [SIGNOR; PMID 34199813]
108. UBC+UBE2D2 complex activates TRIML1 [SIGNOR; PMID 34199813]
109. UBC+UBE2D3 complex activates TRIML1 [SIGNOR; PMID 34199813]
110. UBC+UBE2D4 complex activates TRIML1 [SIGNOR; PMID 34199813]
111. UBC+UBE2E1 complex activates TRIML1 [SIGNOR; PMID 34199813]
112. UBC+UBE2E2 complex activates TRIML1 [SIGNOR; PMID 34199813]
113. UBC+UBE2E3 complex activates TRIML1 [SIGNOR; PMID 34199813]
114. UBC+UBE2G1 complex activates TRIML1 [SIGNOR; PMID 34199813]
115. UBC+UBE2G2 complex activates TRIML1 [SIGNOR; PMID 34199813]
116. UBC+UBE2H complex activates TRIML1 [SIGNOR; PMID 34199813]
117. UBC+UBE2I complex activates TRIML1 [SIGNOR; PMID 34199813]
118. UBC+UBE2J1 complex activates TRIML1 [SIGNOR; PMID 34199813]
119. UBC+UBE2J2 complex activates TRIML1 [SIGNOR; PMID 34199813]
120. UBC+UBE2K complex activates TRIML1 [SIGNOR; PMID 34199813]
121. UBC+UBE2L3 complex activates TRIML1 [SIGNOR; PMID 34199813]
122. UBC+UBE2L5 complex activates TRIML1 [SIGNOR; PMID 34199813]
123. UBC+UBE2L6 complex activates TRIML1 [SIGNOR; PMID 34199813]
124. UBC+UBE2M complex activates TRIML1 [SIGNOR; PMID 34199813]
125. UBC+UBE2N complex activates TRIML1 [SIGNOR; PMID 34199813]
126. UBC+UBE2NL complex activates TRIML1 [SIGNOR; PMID 34199813]
127. UBC+UBE2Q1 complex activates TRIML1 [SIGNOR; PMID 34199813]
128. UBC+UBE2Q2 complex activates TRIML1 [SIGNOR; PMID 34199813]
129. UBC+UBE2R2 complex activates TRIML1 [SIGNOR; PMID 34199813]
130. UBC+UBE2S complex activates TRIML1 [SIGNOR; PMID 34199813]
131. UBC+UBE2T complex activates TRIML1 [SIGNOR; PMID 34199813]
132. UBC+UBE2U complex activates TRIML1 [SIGNOR; PMID 34199813]
133. UBC+UBE2V1 complex activates TRIML1 [SIGNOR; PMID 34199813]
134. UBC+UBE2V2 complex activates TRIML1 [SIGNOR; PMID 34199813]
135. UBC+UBE2W complex activates TRIML1 [SIGNOR; PMID 34199813]
136. UBC+UBE2Z complex activates TRIML1 [SIGNOR; PMID 34199813]

Intercellular roles and location: intracellular